MNXR163810: 24-ethylidenelophenol,ferrocytochrome-b5:oxygen oxidoreductase (C-4alpha-methyl-hydroxylating)

Reaction: 4alpha-carboxy-stigmasta-7,24(24(1))-dien-3beta-ol (MNXM10250) + 6 Ferricytochrome b5 (MNXM726598) + 4 H2O (WATER) = (Z)-24-ethylidenelophenol (MNXM1371337) + 6 Ferrocytochrome b5 (MNXM726616) + 3 O2 (MNXM735438)
Not balanced or not checked.
Compounds:
- 4alpha-carboxy-stigmasta-7,24(24(1))-dien-3beta-ol (MNXM10250; chebi:142919), C30H47O3, charge -1, SMILES C/C=C(/CC[C@@H](C)[C@H]1CC[C@H]2C3=CC[C@H]4[C@H](C(=O)[O-])[C@@H](O)CC[C@]4(C)[C@H]3CC[C@]12C)C(C)C
- Ferricytochrome b5 (MNXM726598; keggC:C00996)
- H2O (WATER; mnx:WATER), H2O, charge 0, SMILES [H]O[H]
- (Z)-24-ethylidenelophenol (MNXM1371337; chebi:33203), C30H50O, charge 0, SMILES C/C=C(/CC[C@@H](C)[C@H]1CC[C@H]2C3=CC[C@H]4[C@H](C)[C@@H](O)CC[C@]4(C)[C@H]3CC[C@]12C)C(C)C
- Ferrocytochrome b5 (MNXM726616; keggC:C00999)
- O2 (MNXM735438; chebi:15379), O2, charge 0, SMILES O=O
EC numbers: 1.14.18.11 (plant 4alpha-monomethylsterol monooxygenase)

The same reaction in each source database:
- KEGG R12379 (24-ethylidenelophenol,ferrocytochrome-b5:oxygen oxidoreductase (C-4alpha-methyl-hydroxylating)): 24-Ethylidenelophenol + 6 Ferrocytochrome b5 + 3 Oxygen + 6 H+ <=> 4alpha-Carboxy-stigmasta-7,24(24(1))-dien-3beta-ol + 6 Ferricytochrome b5 + 4 H2O
